Organism: Chlorobium limicola (strain DSM 245 / NBRC 103803 / 6330)

Member: D-alanine--D-alanine ligase, gene ddl (Clim_1529), UniProt B3EDF4, EC 6.3.2.4
  2 D-alanine + ATP = D-alanyl-D-alanine + ADP + phosphate + H(+) [RHEA:11224]
  Cofactors: Mg(2+), Mn(2+)
  Location: Cytoplasm
  Function: Cell wall formation.
  Evidence for the pathway: by sequence model
Member: Phospho-N-acetylmuramoyl-pentapeptide-transferase, gene mraY (Clim_2505), UniProt B3EIL1, EC 2.7.8.13
  UDP-N-acetyl-alpha-D-muramoyl-L-alanyl-gamma-D-glutamyl-meso-2,6-diaminopimeloyl-D-alanyl-D-alanine + di-trans,octa-cis-undecaprenyl phosphate = di-trans,octa-cis-undecaprenyl diphospho-N-acetyl-alpha-D-muramoyl-L-alanyl-D-glutamyl-meso-2,6-diaminopimeloyl-D-alanyl-D-alanine + UMP [RHEA:28386]
  Cofactors: Mg(2+)
  Location: Cell inner membrane; Multi-pass membrane protein
  Function: Catalyzes the initial step of the lipid cycle reactions in the biosynthesis of the cell wall peptidoglycan: transfers peptidoglycan precursor phospho-MurNAc-pentapeptide from UDP-MurNAc-pentapeptide onto the lipid carrier undecaprenyl phosphate, yielding undecaprenyl-pyrophosphoryl-MurNAc-pentapeptide, known as lipid I.
  Evidence for the pathway: by sequence model
Member: UDP-N-acetylglucosamine 1-carboxyvinyltransferase, gene murA (Clim_0521), UniProt B3EGH6, EC 2.5.1.7
  phosphoenolpyruvate + UDP-N-acetyl-alpha-D-glucosamine = UDP-N-acetyl-3-O-(1-carboxyvinyl)-alpha-D-glucosamine + phosphate [RHEA:18681]
  Location: Cytoplasm
  Function: Cell wall formation. Adds enolpyruvyl to UDP-N-acetylglucosamine.
  Evidence for the pathway: by sequence model
Member: UDP-N-acetylmuramate--L-alanine ligase, gene murC (Clim_2501), UniProt B3EIK7, EC 6.3.2.8
  UDP-N-acetyl-alpha-D-muramate + L-alanine + ATP = UDP-N-acetyl-alpha-D-muramoyl-L-alanine + ADP + phosphate + H(+) [RHEA:23372]
  Location: Cytoplasm
  Evidence for the pathway: by sequence model
Member: UDP-N-acetylmuramoylalanine--D-glutamate ligase, gene murD (Clim_2504), UniProt B3EIL0, EC 6.3.2.9
  UDP-N-acetyl-alpha-D-muramoyl-L-alanine + D-glutamate + ATP = UDP-N-acetyl-alpha-D-muramoyl-L-alanyl-D-glutamate + ADP + phosphate + H(+) [RHEA:16429]
  Location: Cytoplasm
  Function: Cell wall formation. Catalyzes the addition of glutamate to the nucleotide precursor UDP-N-acetylmuramoyl-L-alanine (UMA).
  Evidence for the pathway: by sequence model
Member: UDP-N-acetylglucosamine--N-acetylmuramyl-(pentapeptide) pyrophosphoryl-undecaprenol N-acetylglucosamine transferase, gene murG (Clim_2502), UniProt B3EIK8, EC 2.4.1.227
  di-trans,octa-cis-undecaprenyl diphospho-N-acetyl-alpha-D-muramoyl-L-alanyl-D-glutamyl-meso-2,6-diaminopimeloyl-D-alanyl-D-alanine + UDP-N-acetyl-alpha-D-glucosamine = di-trans,octa-cis-undecaprenyl diphospho-[N-acetyl-alpha-D-glucosaminyl-(1->4)]-N-acetyl-alpha-D-muramoyl-L-alanyl-D-glutamyl-meso-2,6-diaminopimeloyl-D-alanyl-D-alanine + UDP + H(+) [RHEA:31227]
  Location: Cell inner membrane; Peripheral membrane protein; Cytoplasmic side
  Function: Cell wall formation. Catalyzes the transfer of a GlcNAc subunit on undecaprenyl-pyrophosphoryl-MurNAc-pentapeptide (lipid intermediate I) to form undecaprenyl-pyrophosphoryl-MurNAc-(pentapeptide)GlcNAc (lipid intermediate II).
  Evidence for the pathway: by sequence model

Pathway: peptidoglycan biosynthesis (cell wall biogenesis) in Chlorobium limicola (strain DSM 245 / NBRC 103803 / 6330).
